Text mining of the figure suggests these Homo sapiens genes: TLR4, MYD88, TRAF6, SMAD3, SMAD2

Caption: The structure of TRAF6 and related signal pathways. The structure of TRAF6 is similar to that of most members of the TRAF family, the C-terminal contains a TRAF domain composed of a helix and a conservative TRAF-C domain, and the N-terminal contains a ring finger domain and five zinc fingers. TRAF6 is involved in the regulation of multiple signal pathways. TLR4 and RANK are the main upstream signal molecules of TRAF6, in which TLR4 can not only regulate downstream signal molecules by activating TRIF and then recruiting TRAF6, but also promote MyD88 to recruit and activate IRAK, which interacts with TRAF6 and transmits signals. In addition, TGF-β can affect the secretion of IL-2 and the activation of SMAD2/3 through TRAF6, and YAP can inhibit the downstream NF-κB by inhibiting TRAF6. The downstream of TRAF6 is rich in signal pathways, including NF-κB, PI3K/AKT, WNT, EMT, AP-1 and so on. By participating in the above signaling pathways, TRAF6 has important biological functions and can affect apoptosis, cell proliferation, cell differentiation, cell invasion, immune system and central nervous system diseases
Paper: The structure and functions of TRAF families and recent advances of TRAFs in leukemia. Le Gao, et al. Front Oncol. 2026 Feb 25;16(NA). PMC12975478, F2
Pathway figure: Structure of TRAF6 and related signal pathways
